Reactions and enzymes of one metabolic pathway
- molybdopterin molybdotransferase (EC 2.10.1.1) [Homo sapiens GPHN; Mus musculus Gphn; Escherichia coli K-12 moeA; Arabidopsis thaliana CNX1; Bacillus subtilis subsp. subtilis str. 168 moeA]: adenylyl-molybdopterin + molybdate + 6 H+ = molybdenum cofactor + AMP + H2O
   note: natural substrates, nucleotide, protein
   ids: MetaCyc RXN-8348; BRENDA BR49440
- molybdopterin adenylyltransferase (EC 2.7.7.75) [Homo sapiens GPHN; Mus musculus Gphn; Escherichia coli K-12 mog; Arabidopsis thaliana CNX1]: ATP + H2Dtpp-mP = diphosphate + H2Dtpp-mADP
   note: natural substrates, nucleotide
   ids: MetaCyc RXN-8344; BRENDA BR49475
- molybdenum cofactor guanylyltransferase (EC 2.7.7.77) [Escherichia coli K-12 mobA; Bacillus subtilis subsp. subtilis str. 168 mobA]: GTP + MoO2(OH)Dtpp-mP = diphosphate + MoO2(OH)Dtpp-mGDP
   note: natural substrates
   ids: MetaCyc RXN0-262; SABIO-RK 15315; BRENDA BR49476
- molybdenum cofactor cytidylyltransferase (EC 2.7.7.76) [Escherichia coli K-12 mocA]; molybdenum cofactor guanylyltransferase (EC 2.7.7.77) [Escherichia coli K-12 mobA; Bacillus subtilis subsp. subtilis str. 168 mobA]: CTP + MoO2(OH)Dtpp-mP = diphosphate + MoO2(OH)Dtpp-mCDP
   note: natural substrates
   ids: MetaCyc RXN0-6254; SABIO-RK 15295,15314; BRENDA BR49474
- molybdenum cofactor sulfurtransferase (EC 2.8.1.9) [Homo sapiens MOCOS; Mus musculus Mocos; Arabidopsis thaliana ABA3]: MoO2(OH)Dtpp-mP + L-cysteine + 2 H+ = MoOS(OH)Dtpp-mP + L-alanine + H2O
   note: natural substrates
   ids: BRENDA BS410902
- molybdopterin-synthase adenylyltransferase (EC 2.7.7.80) [Homo sapiens MOCS3; Mus musculus Mocs3; Escherichia coli K-12 moeB; Arabidopsis thaliana MOCS3; Bacillus subtilis subsp. subtilis str. 168 moeB]: ATP + [molybdopterin-synthase sulfur-carrier protein]-Gly-Gly = diphosphate + [molybdopterin-synthase sulfur-carrier protein]-Gly-Gly-AMP
   note: natural substrates
   ids: BRENDA BR49830
- molybdopterin synthase sulfurtransferase (EC 2.8.1.11) [Homo sapiens MOCS3; Mus musculus Mocs3; Arabidopsis thaliana MOCS3]: [molybdopterin-synthase sulfur-carrier protein]-Gly-Gly-AMP + [cysteine desulfurase]-S-sulfanyl-L-cysteine = AMP + [molybdopterin-synthase sulfur-carrier protein]-Gly-NH-CH2-C(O)SH + cysteine desulfurase
   note: natural substrates
   ids: BRENDA BS422145
- molybdopterin synthase (EC 2.8.1.12) [Homo sapiens MOCS2; Mus musculus Mocs2; Escherichia coli K-12 moaE; Arabidopsis thaliana MOCS2; Bacillus subtilis subsp. subtilis str. 168 moaE]: cyclic pyranopterin phosphate + 2 [molybdopterin-synthase sulfur-carrier protein]-Gly-NH-CH2-C(O)SH + H2O = molybdopterin + 2 molybdopterin-synthase sulfur-carrier protein
   note: natural substrates
   ids: BRENDA BR49832
- cyclic pyranopterin monophosphate synthase (EC 4.6.1.17) [Homo sapiens MOCS1; Mus musculus Mocs1; Escherichia coli K-12 moaC; Arabidopsis thaliana CNX3; Bacillus subtilis subsp. subtilis str. 168 moaC]: GTP = cyclic pyranopterin phosphate + diphosphate
   note: natural substrates
   ids: BRENDA BR49774
Gene names in square brackets are Swiss-Prot proteins with that EC number.

Pathway: molybdenum cofactor biosynthesis (BRENDA pathway; reactions matched in BKMS-react)